Candidate Homo sapiens genes, from OCR of the figure and alias matching: STX8

Caption: Predicted operon (5A) and simplified pyrimidine nucleotide synthesis pathway (5B) in F. tularensis. The direction of transcription of the putative operon is from left to right.
Paper: Identification of transposon insertion mutants of Francisella tularensis tularensis strain Schu S4 deficient in intracellular replication in the hepatic cell line HepG2. Aiping Qin, et al. BMC Microbiol. 2006;6:69-69. PMC1557513, F5
Pathway figure: Predicted operon (5A) and simplified pyrimidine nucleotide synthesis pathway (5B) in F
